Organism: Bos taurus
Type: enzyme
EC: 3.1.1.47
General function: Involved in 1-alkyl-2-acetylglycerophosphocholine ester
Specific function: Inactivates paf by removing the acetyl group at the sn-2 position. This is a catalytic subunit. Plays an important role during the development of brain.

## Associated metabolites
Acetic acid

Protein: Platelet-activating factor acetylhydrolase IB subunit gamma (gene PAFAH1B3, UniProt Q29460, BMDBP00945)